Organism: Homo sapiens

Regulation collected from pathway and interaction resources:
- TNFSF14 (Tumor necrosis factor ligand superfamily member 14) activates [this gene product] [CellPhoneDB, CellTalkDB, DLRP, Fantom5, HINT, HPMR, HPRD, ICELLNET, IntAct, KEGG, Ramilowski2015, SPIKE, STRING, UniProt, Wang, connectomeDB2020, iTALK; PMID 11994433, 10318773, 11390428, 21300286, 25087510, 9462508, 14697332, 11239407, 16189514]
- FASLG (Tumor necrosis factor ligand superfamily member 6) activates [this gene product] [BioGRID, CellPhoneDB, CellTalkDB, DLRP, Fantom5, HINT, HPMR, HPRD, ICELLNET, KEGG, Ramilowski2015, STRING, UniProt, Wang, connectomeDB2020, iTALK; PMID 9872321, 14697332, 10318773, 11994433, 21300286, 27806260, 11239407]
- TNFSF15 (Tumor necrosis factor ligand superfamily member 15) activates [this gene product] [CellPhoneDB, CellTalkDB, Cellinker, Fantom5, HINT, HPMR, HPRD, ICELLNET, KEGG, Ramilowski2015, STRING, UniProt, Wang, connectomeDB2020, iTALK; PMID 11911831, 21300286, 14697332, 11239407]

Intercellular roles and location: adhesion, cell adhesion, cell surface, ecm, extracellular, intracellular, ligand, plasma membrane, plasma membrane transmembrane, receptor, secreted

Target: TNFRSF6B
Identifier: O95407
Protein name: Tumor necrosis factor receptor superfamily member 6B